Regulon: L10_leader regulon
Species: Lactobacillus rhamnosus GG
Database: RegPrecise 3
Biological process: Ribosome biogenesis
Regulator family: RF00557
Regulog: L10_leader - Lactobacillaceae
Regulator type: RNA regulatory element
Size: 2 genes in 1 operons
Method: comparative genomics reconstruction; positions are relative to the first gene's start codon

Regulated operons:
- rplJ-rplL. Element: GTTGTGATTAGTCAC... at -154 (score 73.7). Genes: rplJ (LGG_02277): 50S ribosomal protein L10; rplL (LGG_02276): LSU ribosomal protein L7/L12 (P1/P2).
